LINC02052 (Homo sapiens): relations recorded in Comparative Toxicogenomics Database

LINC02052 is affected by aflatoxin B1 [PMID 30157460].